Carbon metabolism of mammalian cells in quiescent and activated states
How Viral and Intracellular Bacterial Pathogens Reprogram the Metabolism of Host Cells to Allow Their Intracellular Replication. Wolfgang Eisenreich, et al. Front Cell Infect Microbiol. 2019;9:42. PMC6409310, F1

Carbon metabolism of mammalian cells in quiescent and activated states. In the quiescent state (thin blue arrows) a low amount of glucose, the major carbon source under these conditions, is taken up and oxidized mainly via the glycolytic pathway (1) and to a lesser extent by the (2). Pyruvate, the end product of glycolysis is transported to the mitochondria where it is further oxidized to CO2 through the TCA (3). NADH, NADPH, and FADH2, generated in (1), (2), and (3), respectively enter the electron transfer chain (ETC) where these electron donors are re-generated to NAD, NADP, and FAD thereby producing ATP by oxidative phosphorylation (OXPHOS) (5). ATP is also produced in the glycolytic pathway (1) by substrate phosphorylation. The anabolic pathways biosynthesizing the non-essential amino acids Ala, Ser, Asp, Asn, Glu, Gln, Pro as well as FAs, lipids, sterols, and nucleotides (green letters) are shut off or are running at a low level. In the activated state (red arrows), induced e.g., by growth factors, cytokines, activation of oncogenes, inactivation of tumor suppressors (see text for details), (1) and (2) are frequently highly induced, whereas (3) and (5) are now running at reduced levels. This metabolic condition is termed aerobic glycolysis or “Warburg effect.” In this state, pyruvate is converted to lactate thereby regenerating NAD which is needed for continuous glucose oxidation. Glutamine (Gln) and FAs may serve as alternative or additional carbon substrate(s) under these conditions. Gln is converted through glutaminolysis (4) to α-KG and FAs through ß-oxidation (6) to acetyl-CoA. Both metabolites can replenish the TCA. Under these conditions anabolic pathways are also activated as metabolites serving as precursors for the biosynthesis of amino acids, FAs/lipids/sterols, and nucleotides are produced in excess. (1): Glycolysis; (2): Pentose-phosphate pathway (PPP); (3): Tricarboxylic acid cycle (TCA); (4): Glutaminolysis; (5): Electron transfer chain/Oxidative phosphorylation (OXPHOS); (6): Fatty acid ß-oxidation (FAO). Ac-CoA, Acetyl-Coenzyme A; OAA, Oxaloacetate; Cit, Citrate; α-KG, α-ketoglutarate; Suc, Succinate; Fum, Fumarate; Mal, Malate. Blue box: Glucose transporters (GLUT-1-4), yellow box: glutamine transporter SLC1A5; ETC electron transfer chain, consisting of complexes I–IV and ATPase (complex V).

Automatic matches of the figure's words to Homo sapiens gene names (unchecked): CIT, MAL
